Ortholog: excinuclease ABC subunit A
KEGG ortholog K03701
Symbol: uvrA

## Pathways
- Nucleotide excision repair (map03420)

## Functional classification
- KEGG Orthology (KO) > Brite Hierarchies > Protein families: genetic information processing > DNA repair and recombination proteins
- DNA repair and recombination proteins > Prokaryotic type > SSBR (single strand breaks repair) > NER (nucleotide excision repair) > GGR (global genome repair) factors
- DNA repair and recombination proteins > Prokaryotic type > DSBR (double strand breaks repair) > NHEJ (non-homologous end-joining) > SHDIR (short-homology-dependent illegitimate recombination) > Supressor

## Genes in model organisms
- Escherichia coli K-12 MG1655: uvrA
- Bacillus subtilis subsp. subtilis 168: uvrA
- Mycobacterium tuberculosis H37Rv: uvrA
- Pseudomonas aeruginosa PAO1: uvrA
- Synechocystis sp. PCC 6803: uvrA

## Cross-references
- COG: COG0178

## References
- Singh P et al. Mycobacterium tuberculosis UvrD1 and UvrA proteins suppress DNA strand exchange promoted by cognate and noncognate RecA proteins. Biochemistry 49:4872-83 (2010) doi:10.1021/bi902021d
